Kinetic measurements of one enzymatic reaction
Arabidopsis thaliana: enzyme, PROT1 (P92961). Source: The AtProT family. Compatible solute transporters with similar substrate specificity but differential expression patterns (PMID 15618414).
  - forward direction; recombinant; pH 4.5, 30 °C; Km(4-Aminobutanoate) 0.0045 ± 0.00026 M
Arabidopsis thaliana: enzyme, PROT2 (P92962). Source: The AtProT family. Compatible solute transporters with similar substrate specificity but differential expression patterns (PMID 15618414).
  - forward direction; recombinant; pH 4.5, 30 °C; Km(4-Aminobutanoate) 0.00401 ± 0.00064 M
Arabidopsis thaliana: enzyme, PROT3 (Q9SJP9). Source: The AtProT family. Compatible solute transporters with similar substrate specificity but differential expression patterns (PMID 15618414).
  - forward direction; recombinant; pH 4.5, 30 °C; Km(4-Aminobutanoate) 0.00512 ± 0.00012 M
Bacillus subtilis: enzyme, gabP (P46349). Source: The gamma-aminobutyrate permease GabP serves as the third proline transporter of Bacillus subtilis (PMID 24142252).
  - forward direction; rate law Michaelis-Menten; Vmax 5.167e-06 ± 3.5e-07 mol s^-1 g^-1, Km(4-Aminobutanoate) 7.7e-05 ± 1.7e-05 M, concentration(4-Aminobutanoate) 5e-06 to 0.001 M
Cricetulus griseus: enzyme, Slc6a1 (G3GX47). Source: Involvement of sialic acid in the regulation of γ-aminobutyric acid uptake activity of γ-aminobutyric acid transporter 1 (PMID 21045010).
  - forward direction; tissue CHO cell; rate law Michaelis-Menten; recombinant; pH 7.4, 22 °C; Km(4-Aminobutanoate) 4.2e-06 M, concentration(4-Aminobutanoate) 0 to 0.0001 M, Vmax 2.5e-08 mol s^-1 g^-1
  - forward direction; tissue CHO Lec3 cell; rate law Michaelis-Menten; recombinant; pH 7.4, 22 °C; Vmax 5.167e-09 mol s^-1 g^-1, concentration(4-Aminobutanoate) 0 to 0.0001 M, Km(4-Aminobutanoate) 4.4e-06 M
  - forward direction; tissue CHO cell; activated by Na+; rate law Michaelis-Menten; recombinant; pH 7.4, 22 °C; concentration(Na+) 0.05 to 0.125 M, concentration(4-Aminobutanoate) 1e-05 M, Km(Na+) 0.125 M
  - forward direction; tissue CHO Lec3 cell; activated by Na+; rate law Michaelis-Menten; recombinant; pH 7.4, 22 °C; concentration(Na+) 0.05 to 0.125 M, concentration(4-Aminobutanoate) 1e-05 M, Km(Na+) 1 M
Homo sapiens: enzyme, SLC6A1 (P30531). Source: Involvement of sialic acid in the regulation of γ-aminobutyric acid uptake activity of γ-aminobutyric acid transporter 1 (PMID 21045010).
  - forward direction; tissue HEK-293 cell; rate law Michaelis-Menten; recombinant; pH 7.4, 22 °C; Km(4-Aminobutanoate) 7.6e-06 M, Vmax 6.05e-08 mol s^-1 g^-1, concentration(4-Aminobutanoate) 0 to 0.0001 M
  - forward direction; tissue HEK-293 cell; rate law Michaelis-Menten; recombinant; pH 7.4, 22 °C; Km(4-Aminobutanoate) 7.5e-06 M, Vmax 2.033e-08 mol s^-1 g^-1, concentration(4-Aminobutanoate) 0 to 0.0001 M
  - forward direction; tissue HEK-293 cell; rate law Michaelis-Menten; recombinant; pH 7.4, 22 °C; Vmax 1.7e-08 mol s^-1 g^-1, Km(4-Aminobutanoate) 7.5e-06 M, concentration(4-Aminobutanoate) 0 to 0.0001 M
  - forward direction; tissue HEK-293 cell; activated by Na+; rate law Michaelis-Menten; recombinant; pH 7.4, 22 °C; concentration(Na+) 0.05 to 0.125 M, concentration(4-Aminobutanoate) 1e-05 M, Km(Na+) 1.18 M
  - forward direction; tissue HEK-293 cell; activated by Na+; rate law Michaelis-Menten; recombinant; pH 7.4, 22 °C; concentration(4-Aminobutanoate) 1e-05 M, Km(Na+) 0.205 M, concentration(Na+) 0.05 to 0.125 M
  - forward direction; tissue HEK-293 cell; activated by Na+; rate law Michaelis-Menten; recombinant; pH 7.4, 22 °C; concentration(Na+) 0.05 to 0.125 M, Km(Na+) 0.205 M, concentration(4-Aminobutanoate) 1e-05 M
Mus musculus: enzyme, Slc36a2 (Q8BHK3). Source: Functional characterization of two novel mammalian electrogenic proton-dependent amino acid cotransporters (PMID 11959859).
  - forward direction; rate law Michaelis-Menten; recombinant; pH 6.5; Km(4-Aminobutanoate) 0.0309 ± 0.0001 M
Mus musculus: enzyme, Slc36a1 (Q8K4D3). Source: Functional characterization of two novel mammalian electrogenic proton-dependent amino acid cotransporters (PMID 11959859).
  - forward direction; rate law Michaelis-Menten; recombinant; pH 6.5; Km(4-Aminobutanoate) 0.0031 ± 0.0002 M

Reaction: 4-Aminobutanoate <-> 4-Aminobutanoate (SABIO-RK)